A KEGG ortholog group

[Functional classification]
  KEGG Orthology (KO) > Not Included in Pathway or Brite > Unclassified: genetic information processing > Transcription

The ortholog described above: extracellular matrix regulatory protein A
KEGG ortholog K09777
Symbol: remA

[Genes in model organisms]
  Bacillus subtilis subsp. subtilis 168: ylzA
  Synechocystis sp. PCC 6803: ssl2874

[Cross-references]
  COG: COG2052

[References]
  Winkelman JT et al. RemA (YlzA) and RemB (YaaB) regulate extracellular matrix operon expression and biofilm formation in Bacillus subtilis. J Bacteriol 191:3981-91 (2009) PMID:19363116
  Winkelman JT et al. RemA is a DNA-binding protein that activates biofilm matrix gene expression in Bacillus subtilis. Mol Microbiol 88:984-97 (2013) PMID:23646920
